EC 3.4.11.1: leucyl aminopeptidase (BRENDA) (part 16 of 19)
Reaction: release of an N-terminal amino acid, Xaa-/-Yaa-, in which Xaa is preferably Leu, but may be other amino acids including Pro although not Arg or Lys, and Yaa may be Pro. Amino acid amides and methyl esters are also readily hydrolysed, but rates on arylamides are exceedingly low

pH optimum (continued):
- 8.5-9.5; Salmonella enterica, Phaseolus vulgaris, Hordeum vulgare, Spinacia oleracea, Solanum tuberosum, Arabidopsis thaliana, Solanum lycopersicum, Brassica sp. [Mathew 2000, Walling 2004]
- 8.6; Vibrio sp. [Wiersma 1978]
- 8.8; Mycoplasma hyopneumoniae [Jarocki 2015]
- 9; Setaria cervi, Solanum tuberosum, Actinidia deliciosa, Burkholderia pseudomallei [Pokharel 2008, Vujcic 2010, Premarathne 2010, Liew 2013]
- 9 (highest level of activity observed in TAPS or CAPS buffer. All enzymatic analyses done in TAPS buffer); Staphylococcus aureus [Carroll 2013]
- 9-9.4; Sus scrofa, Bos taurus [Delange 1971]
- 9-9.4 (esterase activity); Bos taurus [Hanson 1976]
- 9-9.5; Phaseolus vulgaris, Sus scrofa [Mikkonen 1992, Straeter 2004a]
- 9-9.5 (kidney enzyme); Sus scrofa [Straeter 2004b]
- 9.1-9.3; Sus scrofa [Light 1972]
- 9.2 (assay at); Solanum lycopersicum [Gu 2002]
- 9.5; Homo sapiens, Bacillus sp. (in: Bacteria) [Lauffart 1988, Lee 1998, Gibson 1991]
- 9.5 (recombinant enzyme); Taenia pisiformis [Zhang 2018b]
- 9.6; Brevibacterium linens [Foissy 1978]

pH range:
- pH profile; Homo sapiens [Hattori 2000]
- pH-dependence of activity with different dipeptide substrates; Bos taurus [Cappiello 2004]
- 10.4-10.7; Homo sapiens [Kohno 1986]
- 4-6 (assay citrate buffer: activity remains below 2.5 U/mg); Vibrio proteolyticus [Hernandez-Moreno 2015]
- 4-9; Lactococcus lactis subsp. lactis [Ye 2011]
- 5-10.5 (activity range, profile, overview); Solanum tuberosum [Vujcic 2010]
- 5.5-8.5 (the enzymatic activity is negligible below pH 5.5 and above 8.5); Pagrus major [Wu 2008]
- 5.5-9; Eisenia fetida [Chen 2011]
- 5.8-8.1; Schistosoma mansoni [Xu 1990]
- 6-10; Vibrio sp. [Wiersma 1978]
- 6-12.5 (activity range, the maximal activity ranging at pH 7.2-8.0, relative activity is 37.61-35.51% at pH 9.0-10.5. At pH 6.6 and 12.2, only 5.8% and 7.76% of the maximal activity is retained, respectively, while activity is hardly detected at pH lower than 6.0 or higher than pH 12.5); Pseudoalteromonas telluritireducens [Zhang 2018a]
- 6-8 (almost 70% activity at pH 6.0, 50% activity at pH 8.0); Homo sapiens [Georgiadou 2010]
- 6-8 (at least 80% of maximal activity at pH 6.0 and pH 8.0); Cannabis sativa [Arima 2000]
- 6-8 (native enzyme, 45% activity at pH 6.0 and 8.0, inactive at pH 5.0 and 9.0); Trypanosoma cruzi [Cadavid-Restrepo 2011]
- 6-9 (pH 7.0: about 60% of maximal activity, pH 9.0: about 65% of maximal activity); Pyrococcus horikoshii [Dura 2005]
- 6.5-9 (pH 6.5: about 60% of maximal activity, pH 9.0: about 40% of maximal activity); Morimus funereus [Bozic 2008]
- 6.5-9.4 (no activity below pH 6.5); Schistosoma mansoni [McCarthy 2004]
- 7 (no activity below); Sus scrofa [Ledeme 1981]
- 7-10; Salmonella enterica [Mathew 2000]
- 7-10 (activity range); Babesia gibsoni [Jia 2009]
- 7-11 (activity range, profile, overview); Plasmodium vivax [Lee 2010]
- 7-8 (an increase to 15 U/mg is observed after 72 h of incubation in phosphate buffer at pH 7.0 and 8.0); Vibrio proteolyticus [Hernandez-Moreno 2015]
- 7-9.5; Pseudomonas aeruginosa [Cahan 2001]
- 7.2-10; Mycoplasma hyopneumoniae [Jarocki 2015]
- 7.5-11 (activity range, profile overview); Taenia pisiformis [Zhang 2018b]
- 7.5-11 (more than 80% activity and stable); Aspergillus oryzae [Matsushita-Morita 2011]
- 7.5-9 (recombinant enzyme, 40% activity at pH 7.5, 75% activity at pH 9.0); Trypanosoma cruzi [Cadavid-Restrepo 2011]
- 8; Fasciola gigantica [Changklungmoa 2012]
- 8-9.5 (pH 8.0: about 25% of maximal activity, pH 9.5: about 10% of maximal activity); Setaria cervi [Pokharel 2008]
- 8.5-9 (a subtle increase in activity is observed using carbonate buffer at pH 8.5 and 9.0); Vibrio proteolyticus [Hernandez-Moreno 2015]

Temperature optimum:
- 100 °C; Pyrococcus horikoshii [Dura 2005]
- 20 °C (assay at); Clonorchis sinensis [Kang 2012]
- 25 °C (assay at); Bos taurus, Crassostrea gigas, Sus scrofa, Vibrio proteolyticus [Cappiello 2004, Donald 2003, Grembecka 2003, Laslo 2009, Hernandez-Moreno 2015]
- 26-30 °C; Brevibacterium linens [Foissy 1978]
- 30 °C (assay at); Rattus norvegicus [Shevchenko 2016]
- 31 °C; Sus scrofa [Huang 2009]
- 35 °C; Haemaphysalis longicornis, Lactococcus lactis subsp. lactis [Hatta 2006, Ye 2011]
- 35 °C (assay at); Clonorchis sinensis [Deng 2012]
- 37 °C; Setaria cervi, Babesia gibsoni [Pokharel 2008, Jia 2009]
- 37 °C (assay at); Salmonella enterica, Rattus norvegicus, Solanum lycopersicum, Leishmania donovani, Leishmania major, Leishmania amazonensis, Bos taurus, Cannabis sativa, Sparus aurata, Schistosoma mansoni, Schistosoma japonicum, Plasmodium falciparum, Homo sapiens, Encephalitozoon cuniculi, Encephalitozoon hellem, Toxoplasma gondii, Staphylococcus aureus, Burkholderia pseudomallei, Mycoplasma hyopneumoniae, Danio rerio, Escherichia coli, Acanthamoeba castellanii [Mathew 2000, Jösch 2003, Gu 2000, Gu 2002, Morty 2002, Cappiello 2006, Arima 2000, Dopido 2004, McCarthy 2004, Gardiner 2006, Fruci 2006, Millership 2002, Maric 2009, Rinaldi 2009, Jia 2010, Carroll 2013, Liew 2013, Scranton 2012, Jarocki 2015, Park 2014, Wu 2019, Nguyen Le Minh 2016, Maggioli 2018, Lee 2015]
- 37 °C (native enzyme); Trypanosoma cruzi [Cadavid-Restrepo 2011]
- 37 °C (two values suggest two isoenzymes); Actinidia deliciosa [Premarathne 2010]
- 40 °C; Aspergillus oryzae, Bos taurus, Morimus funereus, Streptomyces hygroscopicus [Nakadai 1977, Hanson 1965, Bozic 2003, Karadzic 2002]
- 42 °C; Hippoglossus hippoglossus [Kvale 2007]
- 42 °C (assay at); Pseudoalteromonas telluritireducens [Zhang 2018a]
- 45 °C; Pagrus major, Solanum tuberosum, Eisenia fetida [Wu 2008, Vujcic 2010, Chen 2011]
- 45 °C (recombinant enzyme); Taenia pisiformis [Zhang 2018b]
- 47 °C; Gadus morhua [Kvale 2007]
- 50 °C; Bacillus sp. (in: Bacteria), Pseudomonas aeruginosa [Lee 1998, Zhao 2018]
- 50 °C (assay at); Desulfurococcus amylolyticus [Slutskaya 2012]
- 50 °C (optimal temperature); Burkholderia pseudomallei [Liew 2013]
- 50 °C (recombinant enzyme); Aspergillus sojae [Huang 2015]
- 50 °C (thermoactivation); Aspergillus oryzae, Bos taurus [Nakadai 1973a, Nakadai 1973b, Stuart 1996, Nakadai 1973c]
- 50 °C (two values suggest two isoenzymes); Actinidia deliciosa [Premarathne 2010]
- 60 °C; Aspergillus oryzae [Nakadai 1973a, Matsushita-Morita 2011]
- 60 °C (recombinant enzyme); Bacillus subtilis [Xi 2015]
- 60 °C (recombinant enzyme, 25% activity at 37°C); Trypanosoma cruzi [Cadavid-Restrepo 2011]
- 61 °C; Vibrio sp. [Wiersma 1978]
- 65-70 °C (at pH 8.5); Aspergillus oryzae [Nampoothiri 2005]
- 65-70 °C (strain NRRL 6271, at pH 8.5); Aspergillus sojae [Nampoothiri 2005]
- 75 °C (strain NRRL 1988, at pH 8.5); Aspergillus sojae [Nampoothiri 2005]
- 80 °C (about); Aquifex aeolicus [Khan 2000]
- 90 °C; Thermotoga maritima [Ratnayake 2003]

Temperature range:
- heating APDkam589 (600 µg/ml) at 70°C for 1 h lead to an increase in the specific activity to 20-22 U/mg. Further heating of the enzyme preparation does not lead to an increase of the activity. After cooling to room temperature the resulting enzyme activity is retained within 12 h. Apparently, the heating of the protein switches it to a more active conformation; Desulfurococcus amylolyticus [Slutskaya 2012]
- 10-50 °C (activity decreases above 50°C, the enzyme retains 10% of its optimal activity at 10°C); Pagrus major [Wu 2008]
- 10-60 °C (activity range, profile, overview); Solanum tuberosum [Vujcic 2010]
- 2-60 °C (broad range); Morimus funereus [Bozic 2003]
- 30-60 °C; Bacillus sp. (in: Bacteria) [Lee 1998]
- 37-60 °C (37°C: maximum, 60°C: 6.15% of maximal activity); Setaria cervi [Pokharel 2008]
- 4-60 °C (activity range, profile overview); Pseudoalteromonas telluritireducens [Zhang 2018a]
- 4-65 °C (activity range, profile overview); Taenia pisiformis [Zhang 2018b]
- 45 °C (above 45°C activity declines rapidly); Lactococcus lactis subsp. lactis [Ye 2011]
- 50-65 °C; Vibrio sp. [Wiersma 1978]

pI:
- 5.42 (sequence calculation); Pseudoalteromonas telluritireducens [Zhang 2018a]
- 5.45 (isoelectric focusing); Solanum tuberosum [Vujcic 2010]
- 6.2 (isoelectric focusing); Morimus funereus [Bozic 2008]
- 6.3 (sequence calculation); Schistosoma mansoni [Maggioli 2018]
- 6.4 (calculated from amino acid sequence); Vibrio cholerae [Lutfullah 2009]
- 6.6 (sequence calculation); Echinococcus granulosus [Wu 2018]
- 7.58 (sequence calculation); Schistosoma mansoni [Maggioli 2018]
- 8.2; Streptomyces hygroscopicus [Karadzic 2002]
- 8.7 (calculated from sequence); Haemaphysalis longicornis [Hatta 2006]

pH stability:
- highly unstable in acidic pHs, but relatively stable at neutral and alkaline conditions; Cryptosporidium parvum [Kang 2011]
- 10 (30 min, 70% loss of activity); Thermotoga maritima [Ratnayake 2003]
- 10 (when the pH increased to 10.0 the activity is totally lost after 72 h at 37°C); Vibrio proteolyticus [Hernandez-Moreno 2015]
- 3-11.5; Brevibacterium linens [Foissy 1978]
- 4-11; Streptomyces rimosus [Vitale 1986]
- 4-6.5; Aspergillus oryzae [Nakadai 1973c]
- 4-7.5; Aspergillus oryzae [Nakadai 1973c]
- 4-9; Lactobacillus acidophilus [Machuga 1984]
- 4.5-9 (or pH 6.5-9, depending on assay substrate); Aspergillus oryzae [Nakadai 1973a]
- 5.5-9; Aspergillus oryzae [Nakadai 1973b]
- 6-7.5 (moderate activity loss after incubation below pH 6.0, but rapid loss after incubation above pH 7.5 for 48 h); Pagrus major [Wu 2008]
- 6.5-8 (30 min, stable between pH 6.5 and 8 at 80°C); Thermotoga maritima [Ratnayake 2003]
- 6.5-9 (lose activity rapidly below pH 6.0 or above pH 9.0 during incubation at 4°C for 24h); Eisenia fetida [Chen 2011]
- 6.5-9 (or pH 4.5-9, depending on assay substrate); Aspergillus oryzae [Nakadai 1973a]
- 7; Vibrio sp. [Wiersma 1978]
- 7.5 (optimal stability); Thermotoga maritima [Ratnayake 2003]
- 7.5-8.5; Homo sapiens [Kohno 1986]
- 8-8.5; Vibrio proteolyticus, Sus scrofa [Prescott 1976, Light 1972]
- 8-9 (purified recombinant enzyme, the enzyme retains more than 90% activity after incubation at pH 9.0 for 1 h); Bacillus subtilis [Xi 2015]

Thermal stability:
- heat stable enzyme; Aquifex aeolicus [Khan 2000]
- recombinant enzyme is more stable than native enzyme: after 15 min at 60°C native form has 35% and recombinant form 87% activity; Trypanosoma cruzi [Cadavid-Restrepo 2011]
- the enzyme is thermostable; Phaseolus vulgaris, Hordeum vulgare, Spinacia oleracea, Solanum tuberosum, Arabidopsis thaliana, Solanum lycopersicum, Brassica sp. [Walling 2004]
- thermally stable purified enzyme; Pediculus humanus corporis [Ochanda 2000]
- 100 °C (20 min, 58% loss of activity); Thermotoga maritima [Ratnayake 2003]
- 100 °C (half-life: 24.8 min); Pyrococcus horikoshii [Dura 2005]
- 115 °C (30 min, 27% remaining activity); Aquifex aeolicus [Khan 2000]
- 30 °C (LAP activity decreases slightly after incubation below 30°C); Pagrus major [Wu 2008]
- 30 °C (purified recombinant enzyme, pH 7.2, 90 min, 86.78% activity remaining); Pseudoalteromonas telluritireducens [Zhang 2018a]
- 30-50 °C; Gallus gallus [Ichishima 1989]
- 30-70 °C (purified recombinant enzyme, stable at 30-60°C. The enzyme retains 63.5% activity after incubation at 70°C for 1 h, and 75% activity after 3 h at 30-60°C); Bacillus subtilis [Xi 2015]
- 37 °C (1 day); Homo sapiens [Kohno 1986]
- 4 °C (2 weeks); Homo sapiens [Kohno 1986]
- 4-35 °C (98% activity after 1.5h, sharp decrease above 45°C, less than 4% activity after 1.5h at 50°C); Eisenia fetida [Chen 2011]
- 40 °C (120 min, 95% activity retained); Brevibacterium linens [Foissy 1978]
- 40 °C (LAP activity decreases rapidly above 40°C); Pagrus major [Wu 2008]
- 40 °C (purified recombinant enzyme, pH 7.2, 90 min, 72.88% activity remaining); Pseudoalteromonas telluritireducens [Zhang 2018a]
- 50 °C (60 min, purified enzyme, fairly stable up to); Cannabis sativa [Arima 2000]
- 50 °C (purified recombinant enzyme, 1 h, 50% activity remaining); Aspergillus sojae [Huang 2015]
- 50 °C (purified recombinant enzyme, pH 7.2, 3 min, 50% activity remaining); Pseudoalteromonas telluritireducens [Zhang 2018a]
- 51 °C (50% remainin activity, isozyme LAP1); Hordeum vulgare [Ogiwara 2005]
- 54 °C (50% remainin activity, isozyme LAP2); Hordeum vulgare [Ogiwara 2005]
- 54 °C (folded rLAP Tm: 54°C); Vibrio proteolyticus [Hernandez-Moreno 2015]
- 54 °C (unfolded rLAP Tm: 54°C); Vibrio proteolyticus [Hernandez-Moreno 2015]
- 55 °C (after 30 min activity reduced to 63% (100% at 37°C)); Actinidia deliciosa [Premarathne 2010]
- 56 °C (50% remainin activity, isozyme LAP3); Hordeum vulgare [Ogiwara 2005]
- 60 °C (by Mg2+ and Ca2+); Aspergillus oryzae [Nakadai 1977]
- 60 °C (stable up to 60°C, inactive at 70°C); Aspergillus oryzae [Matsushita-Morita 2011]
- 60 °C (up to 30 min); Rattus norvegicus [Kam 1990]
- 60 °C (up to, protection against heat inactivation by Ca2+); Aspergillus oryzae [Nakadai 1973b]
- 63 °C (the melting temperature of the wild type enzyme is at 63°C); Geobacillus kaustophilus [Chi 2008]
- 65 °C (60 min, 30% activity retained); Vibrio sp. [Wiersma 1978]
- 65 °C (soluble enzyme: 5 min, immobilized enzyme: 10 min); Bos taurus [Hanson 1976]
- 70 °C (40 min, no activity); Streptomyces rimosus [Vitale 1986]
- 70 °C (completely denatured at 70°C and above); Setaria cervi [Pokharel 2008]
- 70 °C (conversion to a 28 kDa protein that retained enzyme activity); Pseudomonas aeruginosa [Cahan 2001]
- 70 °C (purified enzyme, inactivation); Solanum tuberosum [Vujcic 2010]
- 70 °C (rapid loss of activity of crude cell extract, but the purified enzyme is stable); Salmonella enterica [Mathew 2000]
- 70 °C (several h); Vibrio proteolyticus [Prescott 1976]
- 70 °C (stable up to); Streptomyces hygroscopicus [Karadzic 2002]
- 70 °C (up to); Sus scrofa [Light 1972]
- 80 °C (half-life: 10.03 h); Pyrococcus horikoshii [Dura 2005]
- 85 °C (folded rLAP Tm: 54°C); Vibrio proteolyticus [Hernandez-Moreno 2015]
- 88 °C (folded rLAP Tm: 54°C); Vibrio proteolyticus [Hernandez-Moreno 2015]
- 90 °C (half-life: 3.0 h); Pyrococcus horikoshii [Dura 2005]
- 90 °C (thermostable up to 90°C at pH 7.5 for 30 min); Thermotoga maritima [Ratnayake 2003]
- 95 °C (20 min, 20% loss of activity); Thermotoga maritima [Ratnayake 2003]
- 95 °C (half-life: 59.4 min); Pyrococcus horikoshii [Dura 2005]

References:
[Delange 1971] Delange, R.J.; Smith, E.L. Leucine aminopeptidase and other N-terminal exopeptidases (1971), The Enzymes, 2nd Ed. (Boyer, P. D. , Lardy, H. , Myrbäck, K. , eds. ), 3, 81-118.
[Prescott 1976] Prescott, J.M.; Wilkes, S.H. Aeromonas aminopeptidase (1976), Methods Enzymol., 45, 530-543.
[Ichishima 1989] Ichishima, E.; Yamagata, Y.; Chiba, H.; Sawaguchi, K.; Tanaka, T. Soluble and bound forms of aminopeptidase in hen's egg yolk (1989), Agric. Biol. Chem., 53, 1867-1872.
[Lauffart 1988] Lauffart, B.; McDermott, J.; Gibson, A.; Mantle, D. Purification and characterization of leucine aminopeptidase from human cerebral cortex (1988), Biochem. Soc. Trans., 16, 850-851.
[Kohno 1986] Kohno, H.; Kanda, S.; Kanno, T. Immunoaffininty purification and characterization of leucine aminopeptidase from human liver (1986), J. Biol. Chem., 61, 10744-10748.
[Vitale 1986] Vitale, L.; Renko, M.; Lenarcic, B.; Turk, V.; Pokorny, M. Streptomyces rimosus extracellular proteases (1986), Appl. Microbiol. Biotechnol., 23, 449-455.
[Machuga 1984] Machuga, E.J.; Ives, D.H. Isolation and characterization of an aminopeptidase from Lactobacillus acidophilus (1984), Biochim. Biophys. Acta, 789, 26-36.
[Ledeme 1981] Ledeme, N.; Hennon, G.; Vincent-Fiquet, O.; Plaquet, R. Purification and enzymatic properties of an L-leucine aminopeptidase from swine liver (1981), Biochim. Biophys. Acta, 660, 262-270.
[Wiersma 1978] Wiersma, M.; Versteegh, G.; Assink, H.A.; Welling, G.W.; Harder, W. Purification and some properties of two extracellular proteolytic enzymes produced by Vibrio SA1 (1978), Antonie van Leeuwenhoek, 44, 157-169.
[Foissy 1978] Foissy, H. Some properties of aminopeptidase from Brevibacterium linens (1978), FEMS Microbiol. Lett., 3, 207-210.
[Nakadai 1973a] Nakadai, T.; Nasuno, S.; Iguchi, N. Purification and properties of leucine aminopeptidase I from Aspergillus oryzae (1973), Agric. Biol. Chem., 37, 757-765.
[Nakadai 1973b] Nakadai, T.; Nasuno, S.; Iguchi, N. Purification and properties of leucine aminopeptidase II from Aspergillus oryzae (1973), Agric. Biol. Chem., 37, 767-774.
[Stuart 1996] Stuart, D.D.; Doughty, M.J. In vitro UVB irradiation of bovine crystalline lens causes cell damage and reduction in leucine aminopeptidase activity in lens epithelium (1996), J. Photochem. Photobiol. B, Biol., 32, 81-87.
[Nakadai 1973c] Nakadai, T.; Nasuno, S.; Iguchi, N. Purification and properties of aminopeptidase III from Aspergillus oryzae (1973), Agric. Biol. Chem., 37, 775-782.
[Nakadai 1977] Nakadai, S.; Nasuno, S. Purification and properties of leucine aminopeptidase IV from Aspergillus oryzae (1977), Agric. Biol. Chem., 41, 1657-1666.
[Hanson 1976] Hanson, H.; Frohne, M. Crystalline leucine aminopeptidase from lens (1976), Methods Enzymol., 45, 504-521.
[Mikkonen 1992] Mikkonen, A. Purification and characterization of leucine aminopeptidase from kidney bean cotyledons (1992), Physiol. Plant., 84, 393-398.
[Light 1972] Light, A. Leucine aminopeptidase in sequence determination of peptides (1972), Methods Enzymol., 25B, 253-262.
[Hanson 1965] Hanson, H.; Glaesser, D.; Kirschke, H. Leucinaminopeptidase aus Rinderaugenlinsen (1965), Hoppe-Seyler's Z. Physiol. Chem., 340, 107-125.
[Kam 1990] Kam, J.; Jaswal, V.M.S; Mahmmood, A. Kinetic properties of gamma-glutamyltranspeptidase and leucineaminopeptidase in developing rat intestine: Effect of hormones (1990), Indian J. Exp. Biol., 28, 18-22.
[Xu 1990] Xu, Y.Z.; Shawar, S.M.; Dresden, M.H. Schistosoma mansoni: Purification and characterization of a membrane-associated leucine aminopeptidase (1990), Exp. Parasitol., 70, 124-133.
[Lee 1998] Lee, G.D.; Chun, S.S.; Kho, Y.H.; Chun, H.K. Purification and properties of an extracellular leucine aminopeptidase from the Bacillus sp. N2 (1998), J. Appl. Microbiol., 84, 561-566.
[Gibson 1991] Gibson, A.M.; Biggins, J.A.; Lauffart, B.; Mantle, D.; McDermott, J.R. Human brain leucyl aminopeptidase: Isolation, characterization and specificity against some neuropeptide (1991), Neuropeptides, 19, 163-168.
[Mathew 2000] Mathew, Z.; Knox, T.M.; Miller, C.G. Salmonella enterica serovar Typhimurium peptidase B is a leucyl aminopeptidase with specificity for acidic amino acids (2000), J. Bacteriol., 182, 3383-3393.
[Cappiello 2004] Cappiello, M.; Lazzarotti, A.; Buono, F.; Scaloni, A.; D'ambrosio, C.; Amodeo, P.; Mendez, B.L.; Pelosi, P.; Del Corso, A.; Mura, U. New role for leucyl aminopeptidase in glutathione turnover (2004), Biochem. J., 378, 35-44.
[Jösch 2003] Jösch, C.; Klotz, L.O.; Sies, H. Identification of cytosolic leucyl aminopeptidase (EC 3.4.11.1) as the major cysteinylglycine-hydrolysing activity in rat liver (2003), Biol. Chem., 384, 213-218.
[Bozic 2003] Bozic, N.; Vuicic, Z.; Nenadovic, V.; Ivanovic, J. Partial purification and characterization of midgut leucyl aminopeptidase of Morimus funereus (coleoptera: cerambycidae) larvae (2003), Comp. Biochem. Physiol. B, 134, 231-241.
[Donald 2003] Donald, K.M.; Day, A.J.; Smerdon, G.R.; Cross, L.J.; Hawkins, A.J.S. Quantification of gene transcription and enzyme activity for functionally important proteolytic enzymes during early development in the Pacific oyster Crassostrea gigas (2003), Comp. Biochem. Physiol. B, 136, 383-392.
[Khan 2000] Khan, A.R.; Nirasawa, S.; Kaneko, S.; Shimonishi, T.; Hyashi, K. Characterization of a solvent resistant and thermostable aminopeptidase from the hyperthermophilic bacterium, Aquifex aeolicus (2000), Enzyme Microb. Technol., 27, 83-88.
[Gu 2000] Gu, Y.Q.; Walling, L.L. Specificity of the wound-induced leucine aminopeptidase (LAP-A) of tomato. Activity on dipeptide and tripeptide substrates (2000), Eur. J. Biochem., 267, 1178-1187.
[Gu 2002] Gu, Y.Q.; Walling, L.L. Identification of residues critical for activity of the wound-induced leucine aminopeptidase (LAP-A) of tomato (2002), Eur. J. Biochem., 269, 1630-1640.
[Hattori 2000] Hattori, A.; Kitatani, K.; Matsumoto, H.; Miyazawa, S.; Rogi, T.; Tsuruoka, N.; Mizutani, S.; Natori, Y.; Tsujimoto, M. Characterization of recombinant human adipocyte-derived leucine aminopeptidase expressed in chinese hamster ovary cells (2000), J. Biochem., 128, 755-762.
[Morty 2002] Morty, R.E.; Morehead, J. Cloning and characterization of a leucyl aminopeptidase from three pathogenic Leishmania species (2002), J. Biol. Chem., 29, 26057-26065.
[Karadzic 2002] Karadzic, I.; Izrael, L.; Gojgic-Cvijovic, G.; Vujcic, Z. Leucine aminopeptidase from Streptomyces hygroscopicus is controlled by a low molecular weight inhibitor (2002), J. Biosci. Bioeng., 94, 309-314.
[Grembecka 2003] Grembecka, J.; Mucha, A.; Cierpicki, T.; Kafarski, P. The most potent organophosphorus inhibitors of leucine aminopeptidase. Structure-based design, chemistry, and activity (2003), J. Med. Chem., 46, 2641-2655.
[Cappiello 2006] Cappiello, M.; Alterio, V.; Amodeo, P.; Del Corso, A.; Scaloni, A.; Pedone, C.; Moschini, R.; De Donatis, G.M.; De Simone, G.; Mura, U. Metal ion substitution in the catalytic site greatly affects the binding of sulfhydryl-containing compounds to leucyl aminopeptidase (2006), Biochemistry, 45, 3226-3234.
[Arima 2000] Arima, K.; Uchikoba, T.; Shimada, M.; Yonezawa, H.; Kaneda, M. Purification and some properties of an aminopeptidase from the seeds of Cannabis sativa (2000), Biosci. Biotechnol. Biochem., 64, 1055-1057.
[Dopido 2004] Dopido, R.; Rodriguez, C.; Gomez, T.; Acosta, N.G.; Diaz, M. Isolation and characterization of enterocytes along the intestinal tract of the gilthead seabream (Sparus aurata L.) (2004), Comp. Biochem. Physiol. A, 139, 21-31.
[Straeter 2004a] Straeter, N.; Lipscomb, W.N. Leucine aminopeptidase (2004), Handbook of Metalloproteins (Messerschmidt, A. ; Huber R. Wieghardt, K. ; Poulos, T. , eds. ) Wiley, 3, 199-207.
[Straeter 2004b] Straeter, N.; Lipscomb, W.N. Leucyl aminopeptidase (animal) (2004), Handbook of Proteolytic Enzymes (2nd Edition), 1, 896-901.
[Walling 2004] Walling, L.L. Leucyl aminopeptidase (plant) (2004), Handbook of Proteolytic Enzymes (2nd Edition), 1, 901-905.
[McCarthy 2004] McCarthy, E.; Stack, C.; Donnelly, S.M.; Doyle, S.; Mann, V.H.; Brindley, P.J.; Stewart, M.; Day, T.A.; Maule, A.G.; Dalton, J.P. Leucine aminopeptidase of the human blood flukes, Schistosoma mansoni and Schistosoma japonicum (2004), Int. J. Parasitol., 34, 703-714.
[Cahan 2001] Cahan, R.; Axelrad, I.; Safrin, M.; Ohmann, D.E.; Kessler, E. A secreted aminopeptidase of Pseudomonas aeruginosa (2001), J. Biol. Chem., 276, 43645-43652.
[Gardiner 2006] Gardiner, D.L.; Trenholme, K.R.; Skinner-Adams, T.S.; Stack, C.M.; Dalton, J.P. Overexpression of leucyl aminopeptidase in Plasmodium falciparum parasites. Target for the antimalarial activity of bestatin (2006), J. Biol. Chem., 281, 1741-1745.
[Fruci 2006] Fruci, D.; Ferracuti, S.; Limongi, M.Z.; Cunsolo, V.; Giorda, E.; Fraioli, R.; Sibilio, L.; Carroll, O.; Hattori, A.; Van Endert, P.M.; Giacomini, P. Expression of endoplasmic reticulum aminopeptidases in EBV-B cell lines from healthy donors and in leukemia/lymphoma, carcinoma, and melanoma cell lines (2006), J. Immunol., 176, 4869-4879.
[Millership 2002] Millership, J.J.; Chappell, C.; Okhuysen, P.C.; Snowden, K.F. Characterization of aminopeptidase activity from three species of microsporidia: Encephalitozoon cuniculi, Encephalitozoon hellem, and Vittaforma corneae (2002), J. Parasitol., 88, 843-848.
[Nampoothiri 2005] Nampoothiri, K.M.; Nagy, V.; Kovacs, K.; Szakacs, G.; Pandey, A. L-Leucine aminopeptidase production by filamentous Aspergillus fungi (2005), Lett. Appl. Microbiol., 41, 498-504.
[Ochanda 2000] Ochanda, J.O.; Oduor, E.A.C.; Galun, R.; Imbuga, M.O.; Mumcuoglu, K.Y. Partial purification of the aminopeptidase from the midgut of the human body louse, Pediculus humanus humanus (2000), Physiol. Entomol., 25, 242-246.
[Ogiwara 2005] Ogiwara, N.; Amano, T.; Satoh, M.; Shioi, Y. Leucine aminopeptidase from etiolated barley seedlings: characterization and partial purification of isoforms (2005), Plant Sci., 168, 575-581.
[Pokharel 2008] Pokharel, D.R.; Rathaur, S. Purification and characterization of a leucine aminopeptidase from the bovine filarial parasite Setaria cervi (2008), Acta Trop., 106, 1-8.
[Kvale 2007] Kvale, A.; Mangor-Jensen, A.; Moren, M.; Espe, M.; Hamre, K. Development and characterisation of some intestinal enzymes in Atlantic cod (Gadus morhua L.) and Atlantic halibut (Hippoglossus hippoglossus L.) larvae (2007), Aquaculture, 264, 457-468.
[Bozic 2008] Bozic, N.; Ivanovic, J.; Nenadovic, V.; Bergstroem, J.; Larsson, T.; Vujcic, Z. Purification and properties of major midgut leucyl aminopeptidase of Morimus funereus (Coleoptera, Cerambycidae) larvae (2008), Comp. Biochem. Physiol. B, 149, 454-462.
[Hatta 2006] Hatta, T.; Kazama, K.; Miyoshi, T.; Umemiya, R.; Liao, M.; Inoue, N.; Xuan, X.; Tsuji, N.; Fujisaki, K. Identification and characterisation of a leucine aminopeptidase from the hard tick Haemaphysalis longicornis (2006), Int. J. Parasitol., 36, 1123-1132.
[Chi 2008] Chi, M.C.; Ong, P.L.; Hsu, W.H.; Chen, Y.H.; Huang, H.B.; Lin, L.L. Role of the invariant Asn345 and Asn435 residues in a leucine aminopeptidase from Bacillus kaustophilus as evaluated by site-directed mutagenesis (2008), Int. J. Biol. Macromol., 43, 481-487.
[Wu 2008] Wu, G.P.; Cao, M.J.; Chen, Y.; Liu, B.X.; Su, W.J. Leucine aminopeptidase from red sea bream (Pagrus major) skeletal muscle: purification, characterization, cellular location, and tissue distribution (2008), J. Agric. Food Chem., 56, 9653-9660.
[Lutfullah 2009] Lutfullah, G.; Azhar, N.; Amin, F.; Khan, Z.; Azim, M.K.; Shouqat, K.; Noor, S.; Ali, R. Structural bioinformatics of Vibrio cholerae aminopeptidase A (PepA) monomer (2009), Protein Pept. Lett., 16, 36-45.
[Huang 2009] Huang, H.; Tanaka, H.; Hammock, B.D.; Morisseau, C. Novel and highly sensitive fluorescent assay for leucine aminopeptidases (2009), Anal. Biochem., 391, 11-16.
[Maric 2009] Maric, S.; Donnelly, S.M.; Robinson, M.W.; Skinner-Adams, T.; Trenholme, K.R.; Gardiner, D.L.; Dalton, J.P.; Stack, C.M.; Lowther, J. The M17 leucine aminopeptidase of the malaria parasite Plasmodium falciparum: importance of active site metal ions in the binding of substrates and inhibitors (2009), Biochemistry, 48, 5435-5439.
[Vujcic 2010] Vujcic, Z.; Loncar, N.; Dojnov, B.; Milovanovic, A.; Vujcic, M.; Bozic, N. Characterisation of leucyl aminopeptidase from Solanum tuberosum tuber (2010), Food Chem., 121, 418-423.
[Laslo 2009] Laslo, A.C.; Ganea, E.; Obinger, C. Refolding of hexameric porcine leucine aminopeptidase using a cationic detergent and dextrin-10 as artificial chaperones (2009), J. Biotechnol., 140, 162-168.
[Rinaldi 2009] Rinaldi, G.; Morales, M.E.; Alrefaei, Y.N.; Cancela, M.; Castillo, E.; Dalton, J.P.; Tort, J.F.; Brindley, P.J. RNA interference targeting leucine aminopeptidase blocks hatching of Schistosoma mansoni eggs (2009), Mol. Biochem. Parasitol., 167, 118-126.
[Jia 2010] Jia, H.; Nishikawa, Y.; Luo, Y.; Yamagishi, J.; Sugimoto, C.; Xuan, X. Characterization of a leucine aminopeptidase from Toxoplasma gondii (2010), Mol. Biochem. Parasitol., 170, 1-6.
[Lee 2010] Lee, J.Y.; Song, S.M.; Seok, J.W.; Jha, B.K.; Han, E.T.; Song, H.O.; Yu, H.S.; Hong, Y.; Kong, H.H.; Chung, D.I. M17 leucine aminopeptidase of the human malaria parasite Plasmodium vivax (2010), Mol. Biochem. Parasitol., 170, 45-48.
[Jia 2009] Jia, H.; Terkawi, M.A.; Aboge, G.O.; Goo, Y.K.; Luo, Y.; Li, Y.; Yamagishi, J.; Nishikawa, Y.; Igarashi, I.; Sugimoto, C.; Fujisaki, K.; Xuan, X. Characterization of a leucine aminopeptidase of Babesia gibsoni (2009), Parasitology, 136, 945-952.
[Cadavid-Restrepo 2011] Cadavid-Restrepo, G.; Gastardelo, T.; Faudry, E.; De Almeida, H.; Bastos, I.; Negreiros, R.; Lima, M.; Assump?ß?£o, T.; Almeida, K.; Ragno, M.; Ebel, C.; Ribeiro, B.; Felix, C.; Santana, J. The major leucyl aminopeptidase of Trypanosoma cruzi (LAPTc) assembles into a homohexamer and belongs to the M17 family of metallopeptidases (2011), BMC Biochem., 12, 46.
[Matsushita-Morita 2011] Matsushita-Morita, M.; Tada, S.; Suzuki, S.; Hattori, R.; Marui, J.; Furukawa, I.; Yamagata, Y.; Amano, H.; Ishida, H.; Takeuchi, M.; Kashiwagi, Y.; Kusumoto, K. Overexpression and characterization of an extracellular leucine aminopeptidase from Aspergillus oryzae (2011), Curr. Microbiol., 62, 557-564.
[Premarathne 2010] Premarathne, A.A.; Leung, D.W. Characterization of activity of a potential food-grade leucine aminopeptidase from kiwifruit (2010), Enzyme Res., 2010, 517283.
[Ye 2011] Ye, X.; Ng, T. Purification and characterisation of a leucine aminopeptidase from Lactococcus lactis subsp. lactis cultured in skim milk (2011), Int. Dairy J., 21, 501-503.
[Georgiadou 2010] Georgiadou, D.; Hearn, A.; Evnouchidou, I.; Chroni, A.; Leondiadis, L.; York, I.A.; Rock, K.L.; Stratikos, E. Placental leucine aminopeptidase efficiently generates mature antigenic peptides in vitro but in patterns distinct from endoplasmic reticulum aminopeptidase 1 (2010), J. Immunol., 185, 1584-1592.
[Kang 2011] Kang, J.; Ju, H.; Sohn, W.; Na, B. Molecular cloning and characterization of a M17 leucine aminopeptidase of Cryptosporidium parvum (2011), Parasitology, 138, 682-690.
[Chen 2011] Chen, S.; Cao, M.; Su, W.; Wu, G. Purification and characterization of a novel leucine aminopeptidase from the earthworm Eisenia foetida (2011), Process Biochem., 46, 1641-1648.
[Dura 2005] Dura, M.A.; Receveur-Brechot, V.; Andrieu, J.P.; Ebel, C.; Schoehn, G.; Roussel, A.; Franzetti, B. Characterization of a TET-like aminopeptidase complex from the hyperthermophilic archaeon Pyrococcus horikoshii (2005), Biochemistry, 44, 3477-3486.
[Slutskaya 2012] Slutskaya, E.S.; Bezsudnova, E.Y.; Mardanov, A.V.; Gumerov, V.M.; Rakitina, T.V.; Popov, V.O.; Lipkin, V.M. Characterization of a novel M42 aminopeptidase from crenarchaeon Desulfurococcus kamchatkensis (2012), Dokl. Biochem. Biophys., 442, 30-32.
[Carroll 2013] Carroll, R.K.; Veillard, F.; Gagne, D.T.; Lindenmuth, J.M.; Poreba, M.; Drag, M.; Potempa, J.; Shaw, L.N. The Staphylococcus aureus leucine aminopeptidase is localized to the bacterial cytosol and demonstrates a broad substrate range that extends beyond leucine (2013), Biol. Chem., 394, 791-803.
[Liew 2013] Liew, S.M.; Tay, S.T.; Puthucheary, S.D. Enzymatic and molecular characterisation of leucine aminopeptidase of Burkholderia pseudomallei (2013), BMC Microbiol., 13, 110.
[Changklungmoa 2012] Changklungmoa, N.; Chaithirayanon, K.; Kueakhai, P.; Meemon, K.; Riengrojpitak, S.; Sobhon, P. Molecular cloning and characterization of leucine aminopeptidase from Fasciola gigantica (2012), Exp. Parasitol., 131, 283-291.
[Scranton 2012] Scranton, M.A.; Yee, A.; Park, S.Y.; Walling, L.L. Plant leucine aminopeptidases moonlight as molecular chaperones to alleviate stress-induced damage (2012), J. Biol. Chem., 287, 18408-18417.
[Hernandez-Moreno 2015] Hernandez-Moreno, A.; Perdomo-Abundez, F.; Perez-Medina Martinez, V.; Luna-Barcenas, G.; Villasenor-Ortega, F.; Perez, N.; Lopez-Morales, C.; Flores-Ortiz, L.; Medina-Rivero, E. Structural and functional characterization of a recombinant leucine aminopeptidase (2015), J. Mol. Catal. B, 113, 39-46.
[Kang 2012] Kang, J.; Ju, H.; Ju, J.; Sohn, W.; Kim, T.; Bahk, Y.; Hong, S.; Na, B. Comparative biochemical and functional properties of two leucine aminopeptidases of Clonorchis sinensis (2012), Mol. Biochem. Parasitol., 182, 17-26.
[Deng 2012] Deng, C.; Sun, J.; Li, X.; Wang, L.; Hu, X.; Wang, X.; Chen, W.; Lv, X.; Liang, C.; Li, W.; Huang, Y.; Li, R.; Wu, Z.; Yu, X.; Xu, J. Molecular identification and characterization of leucine aminopeptidase 2, an excretory-secretory product of Clonorchis sinensis (2012), Mol. Biol. Rep., 39, 9817-9826.
[Jarocki 2015] Jarocki, V.M.; Santos, J.; Tacchi, J.L.; Raymond, B.B.; Deutscher, A.T.; Jenkins, C.; Padula, M.P.; Djordjevic, S.P. MHJ_0461 is a multifunctional leucine aminopeptidase on the surface of Mycoplasma hyopneumoniae (2015), Open biology, 5, 140175.
[Ratnayake 2003] Ratnayake, S.; Selvarkumar, P.; Hayashi, K. A putative proline iminopeptidase of Thermotoga maritima is a leucine aminopeptidase with lysine-p-nitroanilide hydrolyzing activity (2003), Enzyme Microb. Technol., 32, 414-421 .
[Huang 2015] Huang, W.Q.; Zhong, L.F.; Meng, Z.Z.; You, Z.J.; Li, J.Z.; Luo, X.C. The structure and enzyme characteristics of a recombinant leucine aminopeptidase rLap1 from Aspergillus sojae and its application in debittering (2015), Appl. Biochem. Biotechnol., 177, 190-206 .
[Park 2014] Park, H.; Shim, J.S.; Kim, B.S.; Jung, H.J.; Huh, T.L.; Kwon, H.J. Purpurin inhibits adipocyte-derived leucine aminopeptidase and angiogenesis in a zebrafish model (2014), Biochem. Biophys. Res. Commun., 450, 561-567 .
[Zhang 2018a] Zhang, H.; Wang, H.; Liu, R.; Wang, L.; Song, L. Cloning and characterization of a leucine aminopeptidase from Pseudoalteromonas telluritireducens DSM 16098, a strain isolated from hydrothermal vents fluid (2018), Deep-Sea Res. Part I: Oceanogr. Res. Pap., 138, 114-121 .
[Wu 2019] Wu, H.; Jiang, W.; Li, B.; Yang, H.; Zhao, X.; Zhang, H.; Wang, S.; Peng, L.; Wang, L.; Wang, X.; Dai, G.; Fang, C. A new method to evaluate the enzyme-suppressing activity of a leucine aminopeptidase 3 inhibitor (2019), Drug Discov. Ther., 13, 17-21 .
[Zhao 2018] Zhao, T.; Zhang, Y.; Wu, H.; Wang, D.; Chen, Y.; Zhu, M.-J.; Ma, L.Z. Extracellular aminopeptidase modulates biofilm development of Pseudomonas aeruginosa by affecting matrix exopolysaccharide and bacterial cell death (2018), Environ. Microbiol. Rep., 10, 583-593 .
[Zhang 2018b] Zhang, S.; Cai, X.; Luo, X.; Wang, S.; Guo, A.; Hou, J.; Wu, R. Molecular cloning and characterization of leucine aminopeptidase gene from Taenia pisiformis (2018), Exp. Parasitol., 186, 1-9 .
[Nguyen Le Minh 2016] Nguyen Le Minh, P.; Nadal, M.; Charlier, D. The trigger enzyme PepA (aminopeptidase A) of Escherichia coli, a transcriptional repressor that generates positive supercoiling (2016), FEBS Lett., 590, 1816-1825 .
[Wu 2018] Wu, M.; Yan, M.; Xu, J.; Liang, Y.; Gu, X.; Xie, Y.; Jing, B.; Lai, W.; Peng, X.; Yang, G. Expression, tissue localization and serodiagnostic potential of Echinococcus granulosus leucine aminopeptidase (2018), Int. J. Mol. Sci., 19, 1063-1075 .
[Xi 2015] Xi, H.; Tian, Y.; Zhou, N.; Zhou, Z.; Shen, W. Characterization of an N-glycosylated Bacillus subtilis leucine aminopeptidase expressed in Pichia pastoris (2015), J. Basic Microbiol., 55, 236-246 .
[Maggioli 2018] Maggioli, G.; Rinaldi, G.; Giaudrone, I.; Berasain, P.; Tort, J.F.; Brindley, P.J.; Carmona, C. Expression, purification and characterization of two leucine aminopeptidases of the blood fluke, Schistosoma mansoni (2018), Mol. Biochem. Parasitol., 219, 17-23 .
[Lee 2015] Lee, Y.R.; Na, B.K.; Moon, E.K.; Song, S.M.; Joo, S.Y.; Kong, H.H.; Goo, Y.K.; Chung, D.I.; Hong, Y. Essential role for an M17 leucine aminopeptidase in encystation of Acanthamoeba castellanii (2015), PLoS ONE, 10, e0129884 .
[Shevchenko 2016] Shevchenko, K.; Dulov, S.; Andreeva, L.; Nagaev, I.; Shevchenko, V.; Radilov, A.; Myasoedov, N. Stability of His-Phe-Arg-Trp-Pro-Gly-Pro to leucine aminopeptidase, carboxypeptidase Y, and rat nasal mucus, blood, and plasma (2016), Russ. J. Bioorg. Chem., 42, 153-161 .